Maneb (part 4 of 5)
Mus musculus, Comparative Toxicogenomics Database, MeSH D008344

- [SNCA protein co-treated with Maneb co-treated with Paraquat] results in decreased expression of PAX5 mRNA (PMID 23017109)
- [Maneb co-treated with Paraquat] results in decreased expression of PCBD1 mRNA (PMID 36117858)
- [Maneb co-treated with Paraquat] results in decreased expression of PCDH11X mRNA (PMID 36117858)
- [Maneb co-treated with Paraquat] results in decreased expression of PCDH18 mRNA (PMID 36117858)
- [Maneb co-treated with Paraquat] results in increased expression of PCDH19 mRNA (PMID 36117858)
- [Maneb co-treated with Paraquat] results in increased expression of PCDH7 mRNA (PMID 23963992)
- Silymarin inhibits the reaction [[Maneb co-treated with Paraquat] results in increased expression of PCDH7 mRNA] (PMID 23963992)
- [Maneb co-treated with Paraquat] results in increased expression of PCDH9 mRNA (PMID 36117858)
- [Maneb co-treated with Paraquat] results in decreased expression of PCDHB14 mRNA (PMID 36117858)
- [Maneb co-treated with Paraquat] results in decreased expression of PCGF2 mRNA (PMID 36117858)
- [Maneb co-treated with Paraquat] results in increased expression of PCLAF mRNA (PMID 36117858)
- 3-bromo-7-nitroindazole inhibits the reaction [[Paraquat co-treated with Maneb] results in decreased expression of PCNA protein] (PMID 23985028)
- [Paraquat co-treated with Maneb] results in decreased expression of PCNA protein (PMID 23985028)
- [Paraquat co-treated with Maneb] affects the expression of PCP2 mRNA (PMID 22563483)
- [Paraquat co-treated with Maneb] results in increased expression of PDCD10 mRNA (PMID 18386188)
- [Maneb co-treated with Paraquat] results in decreased expression of PDE10A mRNA (PMID 36117858)
- [Maneb co-treated with Paraquat] results in decreased expression of PDE1B mRNA (PMID 23963992)
- [Maneb co-treated with Paraquat] results in increased expression of PDE1B mRNA (PMID 36117858)
- Melatonin inhibits the reaction [[Maneb co-treated with Paraquat] results in decreased expression of PDE1B mRNA] (PMID 23963992)
- [Maneb co-treated with Paraquat] results in decreased expression of PDE2A mRNA (PMID 36117858)
- [Maneb co-treated with Paraquat] results in increased expression of PDGFRA mRNA (PMID 23963992)
- Melatonin inhibits the reaction [[Maneb co-treated with Paraquat] results in increased expression of PDGFRA mRNA] (PMID 23963992)
- Levodopa inhibits the reaction [[Maneb co-treated with Paraquat] results in increased expression of PDHA1 protein] (PMID 23562983)
- [Maneb co-treated with Paraquat] results in decreased expression of PDHA1 mRNA (PMID 23963992)
- [Maneb co-treated with Paraquat] results in increased expression of PDHA1 protein (PMID 23562983)
- Silymarin inhibits the reaction [[Maneb co-treated with Paraquat] results in decreased expression of PDHA1 mRNA] (PMID 23963992)
- [Maneb co-treated with Paraquat] results in decreased expression of PDZD2 mRNA (PMID 36117858)
- [Maneb co-treated with Paraquat] results in decreased expression of PDZD4 mRNA (PMID 36117858)
- [Maneb co-treated with Paraquat] results in increased expression of PDZD4 mRNA (PMID 36117858)
- [Maneb co-treated with Paraquat] results in increased expression of PEAR1 mRNA (PMID 36117858)
- Levodopa inhibits the reaction [[Maneb co-treated with Paraquat] results in decreased expression of PEBP1 protein] (PMID 23562983)
- [Maneb co-treated with Paraquat] results in decreased expression of PEBP1 protein (PMID 23562983)
- [Maneb co-treated with Paraquat] results in decreased expression of PEG10 mRNA (PMID 36117858)
- [Maneb co-treated with Paraquat] results in increased expression of PERP mRNA (PMID 36117858)
- [Maneb co-treated with Paraquat] results in decreased expression of PFKFB4 mRNA (PMID 36117858)
- [Maneb co-treated with Paraquat] results in decreased expression of PGAP1 mRNA (PMID 36117858)
- [Maneb co-treated with Paraquat] results in decreased expression of PGM2 mRNA (PMID 36117858)
- [Maneb co-treated with Paraquat] results in decreased expression of PGM2L1 mRNA (PMID 36117858)
- [Paraquat co-treated with Maneb] results in decreased expression of PGS1 mRNA (PMID 18386188)
- [Paraquat co-treated with Maneb] results in increased expression of PIGC mRNA (PMID 18386188)
- [Maneb co-treated with Paraquat] results in decreased expression of PIGW mRNA (PMID 36117858)
- [Maneb co-treated with Paraquat] results in increased expression of PIK3R3 mRNA (PMID 36117858)
- [Maneb co-treated with Paraquat] results in increased expression of PITPNM3 mRNA (PMID 36117858)
- [Maneb co-treated with Paraquat] results in decreased expression of PKIB mRNA (PMID 36117858)
- [Paraquat co-treated with Maneb] affects the expression of PLCE1 mRNA (PMID 22563483)
- [Maneb co-treated with Paraquat] results in decreased expression of PLEKHM2 mRNA (PMID 36117858)
- [Maneb co-treated with Paraquat] results in decreased expression of PLPP4 mRNA (PMID 36117858)
- [Maneb co-treated with Paraquat] results in decreased expression of PLXNA1 mRNA (PMID 36117858)
- [Maneb co-treated with Paraquat] results in decreased expression of PLXNC1 mRNA (PMID 36117858)
- [Maneb co-treated with Paraquat] results in decreased expression of POLR1B mRNA (PMID 36117858)
- [Paraquat co-treated with Maneb] results in decreased expression of POLR1C mRNA (PMID 18386188)
- [Paraquat co-treated with Maneb] affects the expression of POLR2K mRNA (PMID 22563483)
- [Maneb co-treated with Paraquat] results in decreased expression of POM121 mRNA (PMID 36117858)
- [Maneb co-treated with Paraquat] results in decreased expression of PPFIA3 mRNA (PMID 36117858)
- [Maneb co-treated with Paraquat] results in increased expression of PPFIA3 mRNA (PMID 36117858)
- [Maneb co-treated with Paraquat] results in decreased expression of PPIP5K1 mRNA (PMID 36117858)
- [Maneb co-treated with Paraquat] results in decreased expression of PPP1R3F mRNA (PMID 36117858)
- [Maneb co-treated with Paraquat] results in decreased expression of PPP2R2C mRNA (PMID 36117858)
- [Maneb co-treated with Paraquat] results in decreased expression of PPP6R1 mRNA (PMID 36117858)
- [Maneb co-treated with Paraquat] results in decreased expression of PPWD1 mRNA (PMID 36117858)
- [Maneb co-treated with Paraquat] results in decreased expression of PRDM15 mRNA (PMID 36117858)
- Levodopa inhibits the reaction [[Maneb co-treated with Paraquat] results in decreased expression of PRDX3 protein] (PMID 23562983)
- [Maneb co-treated with Paraquat] results in decreased expression of PRDX3 protein (PMID 23562983)
- Minocycline inhibits the reaction [[Maneb co-treated with Paraquat] results in decreased expression of PRDX3 protein] (PMID 23562983)
- tetrakis(N-methyl-4-pyridiniumyl)porphine manganese(III) complex inhibits the reaction [[Maneb co-treated with Paraquat] results in decreased expression of PRDX3 protein] (PMID 23562983)
- [Paraquat co-treated with Maneb] results in decreased expression of PRKCZ mRNA (PMID 18386188)
- 3-bromo-7-nitroindazole inhibits the reaction [[Paraquat co-treated with Maneb] results in increased nitrosation of PRKN protein] (PMID 23985028)
- [Paraquat co-treated with Maneb] results in increased expression of PRKN protein (PMID 22563483)
- [Paraquat co-treated with Maneb] results in increased nitrosation of PRKN protein (PMID 23985028)
- [Paraquat co-treated with Maneb] affects the expression of PRL mRNA (PMID 22563483)
- [Maneb co-treated with Paraquat] results in decreased expression of PRMT8 mRNA (PMID 36117858)
- [Paraquat co-treated with Maneb] affects the expression of PRR7 mRNA (PMID 22563483)
- [Maneb co-treated with Paraquat] results in increased expression of PRRT1 mRNA (PMID 36117858)
- [Paraquat co-treated with Maneb] results in decreased expression of PSAP mRNA (PMID 18386188)
- [Maneb co-treated with Paraquat] results in increased expression of PSEN1 mRNA (PMID 23963992)
- Melatonin inhibits the reaction [[Maneb co-treated with Paraquat] results in increased expression of PSEN1 mRNA] (PMID 23963992)
- [Maneb co-treated with Paraquat] results in decreased expression of PSMC4 mRNA (PMID 23963992)
- Melatonin inhibits the reaction [[Maneb co-treated with Paraquat] results in decreased expression of PSMC4 mRNA] (PMID 23963992)
- [Maneb co-treated with Paraquat] results in increased expression of PTCHD4 mRNA (PMID 36117858)
- [alachlor co-treated with Captan co-treated with Diazinon co-treated with Endosulfan co-treated with mancozeb co-treated with Maneb] results in decreased expression of PTK2B protein modified form (PMID 19883720)
- [Maneb co-treated with Paraquat] results in decreased expression of PTK2B mRNA (PMID 36117858)
- [Maneb co-treated with Paraquat] results in decreased expression of PTPRF mRNA (PMID 36117858)
- [Maneb co-treated with Paraquat] results in decreased expression of PTPRO mRNA (PMID 36117858)
- [Maneb co-treated with Paraquat] results in decreased expression of PTPRU mRNA (PMID 36117858)
- [Maneb co-treated with Paraquat] results in decreased expression of RAB27A mRNA (PMID 36117858)
- [Maneb co-treated with Paraquat] results in decreased expression of RAB40B mRNA (PMID 36117858)
- [Maneb co-treated with Paraquat] results in decreased expression of RAF1 mRNA (PMID 23963992)
- Melatonin inhibits the reaction [[Maneb co-treated with Paraquat] results in decreased expression of RAF1 mRNA] (PMID 23963992)
- Silymarin inhibits the reaction [[Maneb co-treated with Paraquat] results in decreased expression of RAF1 mRNA] (PMID 23963992)
- [Maneb co-treated with Paraquat] results in increased expression of RALGAPB mRNA (PMID 36117858)
- [Maneb co-treated with Paraquat] results in decreased expression of RAPGEFL1 mRNA (PMID 36117858)
- [Maneb co-treated with Paraquat] results in increased expression of RARS mRNA (PMID 36117858)
- [Maneb co-treated with Paraquat] results in increased expression of RASGEF1A mRNA (PMID 36117858)
- [Maneb co-treated with Paraquat] results in decreased expression of RASGRF2 mRNA (PMID 36117858)
- [Maneb co-treated with Paraquat] results in increased expression of RASGRP1 mRNA (PMID 36117858)
- [Maneb co-treated with Paraquat] results in decreased expression of RASSF8 mRNA (PMID 36117858)
- [Paraquat co-treated with Maneb] results in decreased expression of RBX1 mRNA (PMID 18386188)
- [Maneb co-treated with Paraquat] results in decreased expression of RCAN1 mRNA (PMID 36117858)
- [Maneb co-treated with Paraquat] results in increased expression of RCAN1 mRNA (PMID 36117858)
- acetovanillone inhibits the reaction [[Maneb co-treated with Paraquat] results in increased phosphorylation of RELA protein] (PMID 28202386)
- [Maneb co-treated with Paraquat] results in increased phosphorylation of RELA protein (PMID 28202386)
- [Paraquat co-treated with Maneb] results in increased phosphorylation of RELA protein (PMID 29568078)
- Taurine inhibits the reaction [[Paraquat co-treated with Maneb] results in increased phosphorylation of RELA protein] (PMID 29568078)
- [Maneb co-treated with Paraquat] results in increased expression of RFLNB mRNA (PMID 36117858)
- [Maneb co-treated with Paraquat] results in decreased expression of RGS4 mRNA (PMID 36117858)
- [Maneb co-treated with Paraquat] results in decreased expression of RGS7 mRNA (PMID 36117858)
- [Maneb co-treated with Paraquat] results in decreased expression of RIMS3 mRNA (PMID 36117858)
- [Maneb co-treated with Paraquat] results in increased expression of RIPK1 mRNA (PMID 23963992)
- Silymarin inhibits the reaction [[Maneb co-treated with Paraquat] results in increased expression of RIPK1 mRNA] (PMID 23963992)
- [Maneb co-treated with Paraquat] results in decreased expression of RIT2 mRNA (PMID 36117858)
- [Maneb co-treated with Paraquat] results in decreased expression of RND1 mRNA (PMID 36117858)
- [Maneb co-treated with Paraquat] results in decreased expression of RNF150 mRNA (PMID 36117858)
- [Maneb co-treated with Paraquat] results in increased expression of RNF157 mRNA (PMID 36117858)
- [Maneb co-treated with Paraquat] results in decreased expression of RNF208 mRNA (PMID 36117858)
- [Maneb co-treated with Paraquat] results in increased expression of RNF220 mRNA (PMID 36117858)
- [Paraquat co-treated with Maneb] affects the expression of ROCK1 mRNA (PMID 22563483)
- [Maneb co-treated with Paraquat] results in decreased expression of RORA mRNA (PMID 36117858)
- [Paraquat co-treated with Maneb] results in decreased expression of RPL12 mRNA (PMID 18386188)
- [Maneb co-treated with Paraquat] results in decreased expression of RPL19 mRNA (PMID 23963992)
- Melatonin inhibits the reaction [[Maneb co-treated with Paraquat] results in decreased expression of RPL19 mRNA] (PMID 23963992)
- [Paraquat co-treated with Maneb] results in decreased expression of RPL41 mRNA (PMID 18386188)
- [Paraquat co-treated with Maneb] results in decreased expression of RPL8 mRNA (PMID 18386188)
- [Paraquat co-treated with Maneb] results in decreased expression of RPL9 mRNA (PMID 18386188)
- [Maneb co-treated with Paraquat] results in decreased expression of RPRM mRNA (PMID 36117858)
- [Paraquat co-treated with Maneb] results in decreased expression of RPS12 mRNA (PMID 18386188)
- [Paraquat co-treated with Maneb] results in decreased expression of RPS15 mRNA (PMID 18386188)
- [Paraquat co-treated with Maneb] results in decreased expression of RPS27 mRNA (PMID 18386188)
- [Paraquat co-treated with Maneb] results in decreased expression of RPS6KA2 mRNA (PMID 18386188)
- [Maneb co-treated with Paraquat] results in decreased expression of RRP12 mRNA (PMID 36117858)
- [Maneb co-treated with Paraquat] results in increased expression of RTN4 mRNA (PMID 23017109)
- [Maneb co-treated with Paraquat] results in decreased expression of RTN4R mRNA (PMID 36117858)
- [Paraquat co-treated with Maneb] affects the expression of RTN4RL2 mRNA (PMID 22563483)
- [Paraquat co-treated with Maneb] affects the expression of S100A8 mRNA (PMID 22563483)
- [Paraquat co-treated with Maneb] affects the expression of S100A9 mRNA (PMID 22563483)
- [Paraquat co-treated with Maneb] affects the expression of SAA2 mRNA (PMID 22563483)
- [Maneb co-treated with Paraquat] results in decreased expression of SACS mRNA (PMID 36117858)
- [Maneb co-treated with Paraquat] results in decreased expression of SAMD10 mRNA (PMID 36117858)
- [Maneb co-treated with Paraquat] results in decreased expression of SAMD14 mRNA (PMID 36117858)
- [Maneb co-treated with Paraquat] results in decreased expression of SAMD4 mRNA (PMID 36117858)
- [Maneb co-treated with Paraquat] results in increased expression of SAMTOR mRNA (PMID 36117858)
- [Maneb co-treated with Paraquat] results in decreased expression of SCAMP2 mRNA (PMID 23963992)
- Silymarin inhibits the reaction [[Maneb co-treated with Paraquat] results in decreased expression of SCAMP2 mRNA] (PMID 23963992)
- [Paraquat co-treated with Maneb] affects the expression of SCAND1 mRNA (PMID 22563483)
- [Maneb co-treated with Paraquat] results in decreased expression of SCN2A mRNA (PMID 36117858)
- [Maneb co-treated with Paraquat] results in decreased expression of SCN3B mRNA (PMID 36117858)
- [Paraquat co-treated with Maneb] results in decreased expression of SDHB mRNA (PMID 18386188)
- [Maneb co-treated with Paraquat] results in increased expression of SEMA3E mRNA (PMID 36117858)
- [SNCA protein co-treated with Maneb co-treated with Paraquat] results in decreased expression of SEMA4D mRNA (PMID 23017109)
- [Maneb co-treated with Paraquat] results in decreased expression of SEMA5A mRNA (PMID 36117858)
- [Maneb co-treated with Paraquat] results in decreased expression of SEMA6B mRNA (PMID 36117858)
- [Maneb co-treated with Paraquat] results in decreased expression of SERP2 mRNA (PMID 36117858)
- [Maneb co-treated with Paraquat] results in decreased expression of SETD6 mRNA (PMID 36117858)
- [Maneb co-treated with Paraquat] results in increased expression of SFXN2 mRNA (PMID 36117858)
- [Maneb co-treated with Paraquat] results in decreased expression of SGSM1 mRNA (PMID 36117858)
- [Maneb co-treated with Paraquat] results in increased expression of SGSM2 mRNA (PMID 36117858)
- [Maneb co-treated with Paraquat] results in decreased expression of SGSM3 mRNA (PMID 36117858)
- [Maneb co-treated with Paraquat] results in decreased expression of SGTB mRNA (PMID 36117858)
- [Maneb co-treated with Paraquat] results in increased expression of SGTB mRNA (PMID 36117858)
- [Maneb co-treated with Paraquat] results in decreased expression of SH3RF1 mRNA (PMID 36117858)
- [Maneb co-treated with Paraquat] results in decreased expression of SH3YL1 mRNA (PMID 36117858)
- [Maneb co-treated with Paraquat] results in decreased expression of SHISA7 mRNA (PMID 36117858)
- [Maneb co-treated with Paraquat] results in decreased expression of SHISA9 mRNA (PMID 36117858)
- [Maneb co-treated with Paraquat] results in decreased expression of SHTN1 mRNA (PMID 36117858)
- [Maneb co-treated with Paraquat] results in decreased expression of SIPA1L3 mRNA (PMID 36117858)
- [Maneb co-treated with Paraquat] results in increased expression of SKP2 mRNA (PMID 36117858)
- [Maneb co-treated with Paraquat] results in decreased expression of SLC12A2 mRNA (PMID 36117858)
- [Maneb co-treated with Paraquat] results in decreased expression of SLC17A6 mRNA (PMID 36117858)
- [Paraquat co-treated with Maneb] affects the expression of SLC17A8 mRNA (PMID 22563483)
- Ketoconazole inhibits the reaction [Maneb results in decreased expression of SLC18A2 protein] (PMID 22334051)
- Melatonin inhibits the reaction [[Paraquat co-treated with Maneb] results in decreased expression of SLC18A2 mRNA] (PMID 20964710)
- [Paraquat co-treated with Maneb] results in decreased expression of SLC18A2 mRNA (PMID 18386188, 20964710)
- Silymarin inhibits the reaction [[Paraquat co-treated with Maneb] results in decreased expression of SLC18A2 mRNA] (PMID 20964710)
- [Maneb co-treated with Paraquat] results in decreased expression of SLC1A5 mRNA (PMID 36117858)
- [Maneb co-treated with Paraquat] results in decreased expression of SLC22A2 mRNA (PMID 23963992)
- Melatonin inhibits the reaction [[Maneb co-treated with Paraquat] results in decreased expression of SLC22A2 mRNA] (PMID 23963992)
- [Maneb co-treated with Paraquat] results in decreased expression of SLC25A42 mRNA (PMID 36117858)
- [Maneb co-treated with Paraquat] results in decreased expression of SLC25A53 mRNA (PMID 36117858)
- [Maneb co-treated with Paraquat] results in decreased expression of SLC2A3 mRNA (PMID 36117858)
- [Maneb co-treated with Paraquat] results in decreased expression of SLC36A4 mRNA (PMID 36117858)
- [Maneb co-treated with Paraquat] results in decreased expression of SLC39A14 mRNA (PMID 36117858)
- [Maneb co-treated with Paraquat] results in decreased expression of SLC39A6 mRNA (PMID 36117858)
- acetovanillone inhibits the reaction [[Paraquat co-treated with Maneb] results in decreased expression of SLC40A1 protein] (PMID 30797899)
- [Paraquat co-treated with Maneb] results in decreased expression of SLC40A1 protein (PMID 30797899)
- [Paraquat co-treated with Maneb] affects the expression of SLC5A7 mRNA (PMID 22563483)
- [Paraquat co-treated with Maneb] affects the expression of SLC6A2 mRNA (PMID 22563483)
- [Paraquat co-treated with Maneb] results in decreased expression of SLC6A3 mRNA (PMID 18386188)
- [Paraquat co-treated with Maneb] results in decreased expression of SLC6A3 protein (PMID 11124998)
- [Maneb co-treated with Paraquat] results in increased expression of SLC7A1 mRNA (PMID 36117858)
- [Maneb co-treated with Paraquat] results in decreased expression of SLC7A6 mRNA (PMID 36117858)
- [Paraquat co-treated with Maneb] affects the expression of SLC8A1 mRNA (PMID 22563483)
- [Maneb co-treated with Paraquat] results in decreased expression of SLC8A3 mRNA (PMID 36117858)
- [Maneb co-treated with Paraquat] results in decreased expression of SLC9A8 mRNA (PMID 36117858)
- [Maneb co-treated with Paraquat] results in decreased expression of SLF1 mRNA (PMID 36117858)
- [Maneb co-treated with Paraquat] results in increased expression of SLFN2 mRNA (PMID 36117858)
- [Maneb co-treated with Paraquat] results in decreased expression of SLITRK4 mRNA (PMID 36117858)
- [Maneb co-treated with Paraquat] results in decreased expression of SLITRK5 mRNA (PMID 36117858)
- [Maneb co-treated with Paraquat] results in decreased expression of SMIM13 mRNA (PMID 36117858)
- [Maneb co-treated with Paraquat] results in decreased expression of SMOC2 mRNA (PMID 36117858)
- Glyburide inhibits the reaction [[Maneb co-treated with Paraquat] results in increased phosphorylation of SNCA protein] (PMID 34052309)
- Glyburide inhibits the reaction [[Paraquat co-treated with Maneb] promotes the reaction [SNCA protein binds to SNCA protein]] (PMID 32375810)
- Glyburide inhibits the reaction [[Paraquat co-treated with Maneb] results in increased expression of SNCA protein] (PMID 32375810)
- [Maneb co-treated with Paraquat] results in increased phosphorylation of SNCA protein (PMID 34052309)
- [Paraquat co-treated with Maneb] promotes the reaction [SNCA protein binds to SNCA protein] (PMID 29568078, 32375810)
- [Paraquat co-treated with Maneb] results in increased expression of SNCA protein (PMID 32375810)
- [SNCA protein co-treated with Maneb co-treated with Paraquat] results in decreased expression of VEGFA mRNA (PMID 23017109)
- Taurine inhibits the reaction [[Paraquat co-treated with Maneb] promotes the reaction [SNCA protein binds to SNCA protein]] (PMID 29568078)
- [Maneb co-treated with Paraquat] results in decreased expression of SNX19 mRNA (PMID 36117858)
- [Maneb co-treated with Paraquat] results in increased expression of SOCS2 mRNA (PMID 36117858)
- [Paraquat co-treated with Maneb] results in decreased expression of SOD1 mRNA (PMID 18386188)
- Levodopa inhibits the reaction [[Maneb co-treated with Paraquat] results in decreased expression of SOD2 protein] (PMID 23562983)
- [Maneb co-treated with Paraquat] results in decreased expression of SOD2 protein (PMID 23562983)
- Minocycline inhibits the reaction [[Maneb co-treated with Paraquat] results in decreased expression of SOD2 protein] (PMID 23562983)
- tetrakis(N-methyl-4-pyridiniumyl)porphine manganese(III) complex inhibits the reaction [[Maneb co-treated with Paraquat] results in decreased expression of SOD2 protein] (PMID 23562983)
- [Maneb co-treated with Paraquat] results in decreased expression of SORCS3 mRNA (PMID 36117858)
- [Maneb co-treated with Paraquat] results in decreased expression of SOWAHA mRNA (PMID 36117858)
- [Maneb co-treated with Paraquat] results in decreased expression of SOX12 mRNA (PMID 36117858)
- [Maneb co-treated with Paraquat] results in increased expression of SPATS2 mRNA (PMID 36117858)
- [Maneb co-treated with Paraquat] results in decreased expression of SPINT2 mRNA (PMID 36117858)
- [Maneb co-treated with Paraquat] results in decreased expression of SPP1 mRNA (PMID 36117858)
- [Maneb co-treated with Paraquat] results in decreased expression of SPTBN2 mRNA (PMID 36117858)
- [Maneb co-treated with Paraquat] results in decreased expression of SRRM4 mRNA (PMID 36117858)
- [Maneb co-treated with Paraquat] results in decreased expression of SS18L1 mRNA (PMID 36117858)
- [Maneb co-treated with Paraquat] results in increased expression of ST5 mRNA (PMID 36117858)
- [Maneb co-treated with Paraquat] results in increased expression of ST6GALNAC5 mRNA (PMID 36117858)
- [Maneb co-treated with Paraquat] results in increased expression of ST8SIA5 mRNA (PMID 36117858)
- [Maneb co-treated with Paraquat] results in decreased expression of STAT3 mRNA (PMID 23963992)
- Melatonin inhibits the reaction [[Maneb co-treated with Paraquat] results in decreased expression of STAT3 mRNA] (PMID 23963992)
- Silymarin inhibits the reaction [[Maneb co-treated with Paraquat] results in decreased expression of STAT3 mRNA] (PMID 23963992)
- [Maneb co-treated with Paraquat] results in decreased expression of STAT4 mRNA (PMID 23963992)
- Melatonin inhibits the reaction [[Maneb co-treated with Paraquat] results in decreased expression of STAT4 mRNA] (PMID 23963992)
- Silymarin inhibits the reaction [[Maneb co-treated with Paraquat] results in decreased expression of STAT4 mRNA] (PMID 23963992)
- Levodopa inhibits the reaction [[Maneb co-treated with Paraquat] results in decreased expression of STMN1 protein] (PMID 23562983)
- [Maneb co-treated with Paraquat] results in decreased expression of STMN1 protein (PMID 23562983)
- Minocycline inhibits the reaction [[Maneb co-treated with Paraquat] results in decreased expression of STMN1 protein] (PMID 23562983)
- tetrakis(N-methyl-4-pyridiniumyl)porphine manganese(III) complex inhibits the reaction [[Maneb co-treated with Paraquat] results in decreased expression of STMN1 protein] (PMID 23562983)
- [Paraquat co-treated with Maneb] affects the expression of STON2 mRNA (PMID 22563483)
- [Paraquat co-treated with Maneb] affects the expression of STRBP mRNA (PMID 22563483)
- [Maneb co-treated with Paraquat] results in increased expression of STX1A mRNA (PMID 36117858)
- [Maneb co-treated with Paraquat] results in increased expression of STXBP5L mRNA (PMID 36117858)
- [Paraquat co-treated with Maneb] results in decreased expression of SUMO1 mRNA (PMID 18386188)
- [Maneb co-treated with Paraquat] results in increased expression of SV2B mRNA (PMID 36117858)
- [Maneb co-treated with Paraquat] results in decreased expression of SYNJ2 mRNA (PMID 36117858)
- [Maneb co-treated with Paraquat] results in decreased expression of SYT13 mRNA (PMID 36117858)
- [Maneb co-treated with Paraquat] results in decreased expression of SYT16 mRNA (PMID 36117858)
- [Maneb co-treated with Paraquat] results in decreased expression of SYT5 mRNA (PMID 23963992)
- Melatonin inhibits the reaction [[Maneb co-treated with Paraquat] results in decreased expression of SYT5 mRNA] (PMID 23963992)
- Silymarin inhibits the reaction [[Maneb co-treated with Paraquat] results in decreased expression of SYT5 mRNA] (PMID 23963992)
- [Maneb co-treated with Paraquat] results in decreased expression of TAC1 mRNA (PMID 36117858)
- [Maneb co-treated with Paraquat] results in increased expression of TAC1 mRNA (PMID 36117858)
- [Maneb co-treated with Paraquat] results in decreased expression of TAFA5 mRNA (PMID 36117858)
- [Maneb co-treated with Paraquat] results in increased expression of TAP1 mRNA (PMID 36117858)
- [Maneb co-treated with Paraquat] results in decreased expression of TBC1D9 mRNA (PMID 36117858)
- [Paraquat co-treated with Maneb] affects the expression of TBCK mRNA (PMID 22563483)
- [Maneb co-treated with Paraquat] results in decreased expression of TBR1 mRNA (PMID 36117858)
- [Maneb co-treated with Paraquat] results in increased expression of TBXA2R mRNA (PMID 36117858)
- [Maneb co-treated with Paraquat] results in decreased expression of TCEAL3 mRNA (PMID 36117858)
- [Maneb co-treated with Paraquat] results in decreased expression of TCEAL6 mRNA (PMID 36117858)
- [Maneb co-treated with Paraquat] results in increased expression of TCF20 mRNA (PMID 36117858)
- [Paraquat co-treated with Maneb] results in decreased expression of TECR mRNA (PMID 18386188)
- [Maneb co-treated with Paraquat] results in increased expression of TENM1 mRNA (PMID 36117858)
- [Maneb co-treated with Paraquat] results in increased expression of TFIP11 mRNA (PMID 36117858)
- [Maneb co-treated with Paraquat] results in increased expression of TGFB1 mRNA (PMID 23963992)
- Melatonin inhibits the reaction [[Maneb co-treated with Paraquat] results in increased expression of TGFB1 mRNA] (PMID 23963992)
- Silymarin inhibits the reaction [[Maneb co-treated with Paraquat] results in increased expression of TGFB1 mRNA] (PMID 23963992)
- [Maneb co-treated with Paraquat] results in decreased expression of TGFB3 mRNA (PMID 36117858)
- 4-(4-fluorophenyl)-2-(4-hydroxyphenyl)-5-(4-pyridyl)imidazole inhibits the reaction [[Paraquat co-treated with Maneb] results in increased expression of TH protein] (PMID 20455021)
- Genistein inhibits the reaction [[Paraquat co-treated with Maneb] results in increased expression of TH protein] (PMID 20455021)
- Ketoconazole inhibits the reaction [Maneb results in decreased expression of TH protein] (PMID 22334051)
